Pathway figure: Schematic representation of regulatory mechanism employed by ArgR in L
Paper: Listeria monocytogenes 10403S Arginine Repressor ArgR Finely Tunes Arginine Metabolism Regulation under Acidic Conditions. Changyong Cheng, et al. Front Microbiol. 2017;8:145. PMC5291005, FIGURE 6
Candidate Homo sapiens genes, from OCR of the figure and alias matching: OTC, TAS2R38, WDTC1, AZIN2

Caption: Schematic representation of regulatory mechanism employed by ArgR in L. monocytogenes. L. monocytogenes ArgR plays a classical role of ArgR/AhrC family in feedback inhibitory of arginine biosynthetic pathway (highlighted in yellow) using arginine as a cofactor. ArgR unexpectedly represses the transcription and expression of arcA and sigB in the absence of exogenous arginine, preventing arginine degradation via the ADI and AgDI pathways (highlighted in light cyan and light red, respectively). Addition of arginine leads to derepression of arcA and sigB, allowing utilization of arginine as a nitrogen and energy source via the arginine degradation pathway.
